Pathway figure: Harnessing TRAIL-Induced Apoptosis Pathway for Cancer Immunotherapy and Associated Challenges
Paper: Harnessing TRAIL-Induced Apoptosis Pathway for Cancer Immunotherapy and Associated Challenges. Ehsan Razeghian, et al. Front Immunol. 2021;12:699746. PMC8417882, F2
Candidate Homo sapiens genes, from OCR of the figure and alias matching: MEI1, DIABLO, XIAP, FADD
Candidate Mus musculus genes, from OCR of the figure and alias matching: Mei1, Diablo, Xiap, Fadd

Caption: The mechanism of TRAIL-induced apoptosis in tumor cells. TRAIL connecting to DR4 and DR5 stimulates apoptosis in both the extrinsic and intrinsic pathways following trimerization of receptors and FADD translocation and activation. However, various anti-apoptotic proteins, including c-FLIP, XIAP, Mcl-1, survivin, Bcl-2, and Bcl-xL can negatively regulate apoptosis pathways. TRAIL, Tumor necrosis factor-related apoptosis-inducing ligand; DRs, Death receptors; FADD, FAS-associating death domain-containing protein; c-FLIP, Cellular FLICE (FADD-like IL-1b-converting enzyme)-inhibitory protein; Bcl-2, B-cell lymphoma-2; Bcl-xl, B-cell lymphoma-extra large; Mcl-1, Myeloid-cell leukemia 1; XIAP, X-linked inhibitor of apoptosis; Bax, Bcl-2 associated X; Bak, Bcl-2 homologous antagonist/killer; Bid, BH3-interacting domain death agonist.
